Reaction: isopenicillin N = penicillin N
Mass and charge balanced.
Compounds:
- isopenicillin N (MNXM1192; chebi:58399), C14H20N3O6S, charge -1, SMILES CC1(C)S[C@@H]2[C@H](NC(=O)CCC[C@H]([NH3+])C(=O)[O-])C(=O)N2[C@H]1C(=O)[O-]
- penicillin N (MNXM2027; chebi:58408), C14H20N3O6S, charge -1, SMILES CC1(C)S[C@@H]2[C@H](NC(=O)CCC[C@@H]([NH3+])C(=O)[O-])C(=O)N2[C@H]1C(=O)[O-]

The same reaction in each source database:
- KEGG: Isopenicillin N <=> Penicillin N
- MetaCyc: isopenicillin N <=> penicillin N
- Rhea: isopenicillin N = penicillin N
- ModelSEED: Isopenicillin N = Penicillin N

Names: R04147; isopenicillin-N epimerase; penicillin-N 5-amino-5-carboxypentanoyl-epimerase
EC numbers: 5.1.1.17 (isopenicillin-N epimerase)
Source identifiers: KEGG R04147, MetaCyc 5.1.1.17-RXN, Rhea 20033, ModelSEED rxn02896
MetaNetX MNXR108688
